Pathway: L-valine biosynthesis
Organism: Azobacteroides pseudotrichonymphae genomovar. CFP2

Class: Amino-acid biosynthesis

Sub-pathway: L-valine from pyruvate
Step 3 of 4: Dihydroxy-acid dehydratase, gene ilvD (CFPG_310), UniProt B6YQV1, EC 4.2.1.9
  (2R)-2,3-dihydroxy-3-methylbutanoate => 3-methyl-2-oxobutanoate + H2O [RHEA:24809]
  (2R,3R)-2,3-dihydroxy-3-methylpentanoate => (S)-3-methyl-2-oxopentanoate + H2O [RHEA:27694]
  Cofactors: [2Fe-2S] cluster, Mg(2+)
  Function: Functions in the biosynthesis of branched-chain amino acids. Catalyzes the dehydration of (2R,3R)-2,3-dihydroxy-3-methylpentanoate (2,3-dihydroxy-3-methylvalerate) into 2-oxo-3-methylpentanoate (2-oxo-3-methylvalerate) and of (2R)-2,3-dihydroxy-3-methylbutanoate (2,3-dihydroxyisovalerate) into 2-oxo-3-methylbutanoate (2-oxoisovalerate), the penultimate precursor to L-isoleucine and L-valine, respectively.
  Evidence for the pathway: by sequence model
